Equation: pyridoxamine + phosphate = pyridoxamine 5'-phosphate + H2O
Left side:
- pyridoxamine [pyridoxaminium(1+)]: CHEBI:57761; formula C8H13N2O2, charge 1; SMILES Cc1ncc(CO)c(C[NH3+])c1O
- phosphate [hydrogenphosphate]: CHEBI:43474; formula HO4P, charge -2; SMILES O=P([O-])([O-])O
Right side:
- pyridoxamine 5'-phosphate [pyridoxamine 5'-phosphate(1−)]: CHEBI:58451; formula C8H12N2O5P, charge -1; SMILES Cc1ncc(COP(=O)([O-])[O-])c(C[NH3+])c1O
- H2O [water]: CHEBI:15377; formula H2O, charge 0; SMILES O
Reaction SMILES (left to right): CC1=NC=C(CO)C(C[NH3+])=C1O.O=P([O-])([O-])O>>CC1=C(O)C(C[NH3+])=C(COP(=O)([O-])[O-])C=N1.[H]O[H]
Status: approved, chemically balanced.

Enzymes curated in Swiss-Prot (4 proteins, 4 organisms):
- Homo sapiens (Human): PDXP (Q96GD0; physiological direction right-to-left; experimental; PMID:14522954)
- Bos taurus (Bovine): PDXP (Q3ZBF9; physiological direction right-to-left; by similarity)
- Mus musculus (Mouse): Pdxp (P60487; physiological direction right-to-left; by similarity)
- Rattus norvegicus (Rat): Pdxp (Q8VD52; physiological direction right-to-left; by similarity)

Literature: PMID:14522954

Enzyme classification: EC 3.1.3.74, pyridoxal phosphatase
Cross-references: MetaCyc RXN-14046; KEGG R02494
Rhea entry RHEA:25135.
